Organism: Mus musculus

Ligands in cell-cell communication lists:
Arachidonic acid: listed by MEBOCOST; metabolite channel

Receptor: Lrrc8a
Protein name: Volume-regulated anion channel subunit LRRC8A